2,6-dihydroxypseudooxynicotine hydrolase
KEGG ortholog K19188
Symbol: dhponh
EC: 3.7.1.19

Reactions catalysed
  2,6-Dihydroxypseudooxynicotine + H2O <=> 2,6-Dihydroxypyridine + 4-Methylaminobutyrate (R07515)

Pathways
  Nicotinate and nicotinamide metabolism (map00760)
  Metabolic pathways (map01100)
  Microbial metabolism in diverse environments (map01120)

Modules
  Nicotine degradation, pyridine pathway, nicotine => 2,6-dihydroxypyridine/succinate semialdehyde (M00810)

Functional classification
  Enzymes > 3. Hydrolases > 3.7  Acting on carbon-carbon bonds > 3.7.1  In ketonic substances > 3.7.1.19  2,6-dihydroxypseudooxynicotine hydrolase

Cross-references
  GO: 0034948

References
  Sachelaru P et al. An alpha/beta-fold C--C bond hydrolase is involved in a central step of nicotine catabolism by Arthrobacter nicotinovorans. J Bacteriol 187:8516-9 (2005) doi:10.1128/JB.187.24.8516-8519.2005
